MMP12
Organism: Homo sapiens
Protein name: Macrophage metalloelastase

Receptors in cell-cell communication lists:
- PLAUR (Urokinase plasminogen activator surface receptor): listed by Baccin 2019 (via LIANA), CellTalkDB, Cellinker (via LIANA), ConnectomeDB2025, EMBRACE (via LIANA), LIANA consensus, LRdb, NicheNet v2, OmniPath ligrecextra, Ramilowski 2015, connectomeDB2020, iTALK; secreted ligand; literature supported; stimulation; PMID 12195704
- F12 (Coagulation factor XII): listed by NicheNet v2